# Guanine nucleotide-binding protein G(I)/G(S)/G(T) subunit beta-1 (gene GNB1, UniProt P62873, HMDBP08398, locus 1p36.33); also called Transducin beta chain 1

Organism: Homo sapiens
General function: Involved in GTPase activity
Specific function: Guanine nucleotide-binding proteins (G proteins) are involved as a modulator or transducer in various transmembrane signaling systems. The beta and gamma chains are required for the GTPase activity, for replacement of GDP by GTP, and for G protein- effector interaction
Domains: WD40 (PF00400)

## Associated metabolites
Guanosine triphosphate; Guanosine diphosphate; Guanosine monophosphate

## Pathways
Acrivastine H1-Antihistamine Action (SMP59881); Alcaftadine H1-Antihistamine Action (SMP62881); Alimemazine H1-Antihistamine Action (SMP59689); Antazoline H1-Antihistamine Action (SMP57584); Astemizole H1-Antihistamine Action (SMP59897); Azatadine H1-Antihistamine Action (SMP59865); Azelastine H1-Antihistamine Action (SMP60741); Bamipine H1-Antihistamine Action (SMP62882); Bepotastine H1-Antihistamine Action (SMP60058); Betahistine H1-Antihistamine Action (SMP60744); Bilastine H1-Antihistamine Action (SMP60170); Bromodiphenhydramine H1-Antihistamine Action (SMP58813); Brompheniramine H1-Antihistamine Action (SMP57579); Buclizine H1-Antihistamine Action (SMP58964); Carbinoxamine H1-Antihistamine Action (SMP58797); Cetirizine H1-Antihistamine Action (SMP59058); Chlorcyclizine H1-Antihistamine Action (SMP58931); Chloropyramine H1-Antihistamine Action (SMP57585); Chlorphenamine H1-Antihistamine Action (SMP56661); Chlorphenoxamine H1-Antihistamine Action (SMP58903); Cinnarizine H1-Antihistamine Action (SMP59110); Clemastine H1-Antihistamine Action (SMP58891); Clocinizine H1-Antihistamine Action (SMP62788); Corticotropin Activation of Cortisol Production (SMP00310); Cyclizine H1-Antihistamine Action (SMP58923); Cyproheptadine H1-Antihistamine Action (SMP59694); Deptropine H1-Antihistamine Action (SMP62883); Desloratadine H1-Antihistamine Action (SMP60201); Dexbrompheniramine H1-Antihistamine Action (SMP57580); Dexchlorpheniramine H1-Antihistamine Action (SMP56811); Dimetindene H1-Antihistamine Action (SMP57582); Diphenhydramine H1-Antihistamine Action (SMP58785); Diphenylpyraline H1-Antihistamine Action (SMP58908); Dopamine Activation of Neurological Reward System (SMP00308); Doxepin H1-Antihistamine Action (SMP59872); Doxylamine H1-Antihistamine Action (SMP58803); Ebastine H1-Antihistamine Action (SMP60204); Embramine H1-Antihistamine Action (SMP62622); Emedastine H1-Antihistamine Action (SMP61040); Epinastine H1-Antihistamine Action (SMP61191); Excitatory Neural Signalling Through 5-HTR 4 and Serotonin (SMP00309); Excitatory Neural Signalling Through 5-HTR 6 and Serotonin (SMP00312); Excitatory Neural Signalling Through 5-HTR 7 and Serotonin (SMP00311); Fenethazine H1-Antihistamine Action (SMP59707); Fexofenadine H1-Antihistamine Action (SMP60218); Flunarizine H1-Antihistamine Action (SMP61047); Histamine H1 Receptor Activation (SMP63452); Histapyrrodine H1-Antihistamine Action (SMP58732); Homochlorcyclizine H1-Antihistamine Action (SMP62795); Hydroxyethylpromethazine H1-Antihistamine Action (SMP59710); Hydroxyzine H1-Antihistamine Action (SMP58936); Intracellular Signalling Through Adenosine Receptor A2a and Adenosine (SMP00320); Intracellular Signalling Through Adenosine Receptor A2b and Adenosine (SMP00321); Intracellular Signalling Through FSH Receptor and Follicle Stimulating Hormone (SMP00333); Intracellular Signalling Through Histamine H2 Receptor and Histamine (SMP00335); Intracellular Signalling Through LHCGR Receptor and Luteinizing Hormone/Choriogonadotropin (SMP00338); Intracellular Signalling Through PGD2 receptor and Prostaglandin D2 (SMP00343); Intracellular Signalling Through Prostacyclin Receptor and Prostacyclin (SMP00354); Isothipendyl H1-Antihistamine Action (SMP59716); Ketotifen H1-Antihistamine Action (SMP59868); Latrepirdine H1-Antihistamine Action (SMP62623); Levocabastine H1-Antihistamine Action (SMP60224); Levocetirizine H1-Antihistamine Action (SMP59114); Loratadine H1-Antihistamine Action (SMP60195); Lysophosphatidic Acid LPA1 Signalling (SMP63746); Lysophosphatidic Acid LPA2 Signalling (SMP63753); Lysophosphatidic Acid LPA3 Signalling (SMP63755); Lysophosphatidic Acid LPA4 Signalling (SMP63756); Lysophosphatidic Acid LPA5 Signalling (SMP63757); Lysophosphatidic Acid LPA6 Signalling (SMP63759); Mebhydrolin H1-Antihistamine Action (SMP61052); Meclizine H1-Antihistamine Action (SMP58956); Mepyramine H1-Antihistamine Action (SMP57583); Mequitazine H1-Antihistamine Action (SMP59720); Methapyrilene H1-Antihistamine Action (SMP58741); Methdilazine H1-Antihistamine Action (SMP59730); Mirtazapine H1-Antihistamine Action (SMP62885); Mizolastine H1-Antihistamine Action (SMP60230); Olopatadine H1-Antihistamine Action (SMP60740); Orphenadrine H1-Antihistamine Action (SMP58808); Oxatomide H1-Antihistamine Action (SMP59044); Oxomemazine H1-Antihistamine Action (SMP59738); Phenbenzamine H1-Antihistamine Action (SMP59702); Phenindamine H1-Antihistamine Action (SMP61190); Pheniramine H1-Antihistamine Action (SMP56662); Phenyltoloxamine H1-Antihistamine Action (SMP58916); Pimethixene H1-Antihistamine Action (SMP62886); Promethazine H1-Antihistamine Action (SMP59211); Propiomazine H1-Antihistamine Action (SMP62625); Pyrrobutamine H1-Antihistamine Action (SMP62887); Quetiapine H1-Antihistamine Action (SMP62884); Quifenadine H1-Antihistamine Action (SMP60743); Rupatadine H1-Antihistamine Action (SMP60235); Talastine H1-Antihistamine Action (SMP57586); Temelastine H1-Antihistamine Action (SMP62880); Terfenadine H1-Antihistamine Action (SMP60208); Thenalidine H1-Antihistamine Action (SMP62894); Thenyldiamine H1-Antihistamine Action (SMP62624); Thiazinamium H1-Antihistamine Action (SMP60742); Thonzylamine H1-Antihistamine Action (SMP58769); Tolpropamine H1-Antihistamine Action (SMP62621); Tripelennamine H1-Antihistamine Action (SMP57587); Triprolidine H1-Antihistamine Action (SMP57581); Tritoqualine H1-Antihistamine Action (SMP62895); Vasopressin Regulation of Water Homeostasis (SMP00322)

## References
PMID 15489334, PMID 16710414, PMID 3095147, PMID 14512443, PMID 19255495